E2F3 (E2F transcription factor 3)
Signalling relations curated in SPIKE. Organism: Homo sapiens.

Member of: E2F1-3 (family); E2Fs/E2Fs inhibitors (family)
Upstream: mir-128 inhibits (-) E2F3 [Zhao 2008, PMID 18818396]
Upstream: MIR195 inhibits (-) E2F3. Luciferase activity assay [Xu 2009, PMID 19441017]
Upstream: MIR20A inhibits (-) E2F3 by mrna stability [Sylvestre 2007, PMID 17135249]
Upstream: SWI/SNF activates (+) E2F3 by physical interaction [Roberts 2004, PMID 14964309]
Upstream: MIR34A inhibits (-) E2F3 [Welch 2007, PMID 17297439]
Upstream: RB1 inhibits (-) E2F3 by physical interaction [P?tzer 2007, PMID 17488475]
Downstream: E2F3 activates (+) PPP1R13B by transcription regulation. Generated from Curie catalysis cre1083 and reaction () [Calzone 2008, PMID 18319725]
Downstream: E2F3 activates (+) RRM1 by transcription regulation. Generated from Curie catalysis cre1085 and reaction () [Calzone 2008, PMID 18319725]
Downstream: E2F3 activates (+) POLA1 by transcription regulation. Generated from Curie catalysis cre1081 and reaction () [Calzone 2008, PMID 18319725]
Downstream: E2F3 activates (+) RBL1 by transcription regulation. Generated from Curie catalysis cre1084 and reaction () [Calzone 2008, PMID 18319725]
Downstream: E2F3 activates (+) POLD3 by transcription regulation. Generated from Curie catalysis cre1080 and reaction () [Calzone 2008, PMID 18319725]
Downstream: E2F3 activates (+) PPARG by transcription regulation. Generated from Curie catalysis cre1082 and reaction () [Calzone 2008, PMID 18319725]
Downstream: E2F3 activates (+) MYC by transcription regulation. CDTYPE:UNKNOWN_TRANSITION
CELLDESIGNER_TYPE: TRANSCRIPTIONGenerated from Curie catalysis cre1074 and reaction (re1074) [Calzone 2008, PMID 18319725]
Downstream: E2F3 activates (+) CDK1 by transcription regulation. Generated from Curie catalysis cre1055 and reaction () [Calzone 2008, PMID 18319725] [Zhu 2004, PMID 15510213]
Downstream: E2F3 activates (+) CDT1 by transcription regulation. Generated from Curie catalysis cre1060 and reaction () [Calzone 2008, PMID 18319725]
Downstream: E2F3 activates (+) NCAPD2 by transcription regulation. Generated from Curie catalysis cre1061 and reaction () [Calzone 2008, PMID 18319725]
Downstream: E2F3 activates (+) CDC6 by transcription regulation. Generated from Curie catalysis cre1056 and reaction () [Calzone 2008, PMID 18319725]
Downstream: E2F3 activates (+) DHFR by transcription regulation. Generated from Curie catalysis cre1062 and reaction () [Calzone 2008, PMID 18319725]
Downstream: E2F3 activates (+) BUB1 by transcription regulation. CDTYPE:UNKNOWN_TRANSITION
CELLDESIGNER_TYPE: TRANSCRIPTIONGenerated from Curie catalysis cre1048 and reaction (re1048) [Calzone 2008, PMID 18319725]
Downstream: E2F3 activates (+) KPNA2 by transcription regulation. CDTYPE:UNKNOWN_TRANSITION
CELLDESIGNER_TYPE: TRANSCRIPTIONGenerated from Curie catalysis cre1068 and reaction (re1068) [Calzone 2008, PMID 18319725]
Downstream: E2F3 activates (+) GAB2 by transcription regulation. CDTYPE:UNKNOWN_TRANSITION
CELLDESIGNER_TYPE: TRANSCRIPTIONGenerated from Curie catalysis cre1066 and reaction (re1066) [Calzone 2008, PMID 18319725]
Downstream: E2F3 activates (+) CCNB2 by transcription regulation. CDTYPE:UNKNOWN_TRANSITION
CELLDESIGNER_TYPE: TRANSCRIPTIONGenerated from Curie catalysis cre1051 and reaction (re1051) [Calzone 2008, PMID 18319725]
Downstream: E2F3 activates (+) CDC20 by transcription regulation. CDTYPE:UNKNOWN_TRANSITION
CELLDESIGNER_TYPE: TRANSCRIPTIONGenerated from Curie catalysis cre1057 and reaction (re1057) [Calzone 2008, PMID 18319725]
Downstream: E2F3 activates (+) MCM6 by transcription regulation. CDTYPE:UNKNOWN_TRANSITION
CELLDESIGNER_TYPE: TRANSCRIPTIONGenerated from Curie catalysis cre1069 and reaction (re1069) [Calzone 2008, PMID 18319725]
Downstream: E2F3 activates (+) CCNB1 by transcription regulation. Generated from Curie catalysis cre1050 and reaction () [Calzone 2008, PMID 18319725] [Zhu 2004, PMID 15510213]
Downstream: E2F3 activates (+) ATM by transcription regulation. Generated from Curie catalysis cre1046 and reaction () [Calzone 2008, PMID 18319725]
Downstream: E2F3 activates (+) CCND3 by transcription regulation. Generated from Curie catalysis cre1052 and reaction () [Calzone 2008, PMID 18319725]
Downstream: E2F3 activates (+) BIRC5 by transcription regulation. Generated from Curie catalysis cre1047 and reaction () [Calzone 2008, PMID 18319725]
Downstream: E2F3 activates (+) NPAT by transcription regulation. Generated from Curie catalysis cre1076 and reaction (re1076) [Calzone 2008, PMID 18319725]
Downstream: E2F3 activates (+) CDKN2A by transcription regulation. Generated from Curie catalysis cre1077 and reaction (re1077)

CDKN2A- locus encodes 2 diff proteins: p14ARF, p16INK4 [Parisi T 2002, PMID 11883935] [Calzone 2008, PMID 18319725]
Downstream: E2F3 inhibits (-) CDKN2A by transcription regulation. Generated from Curie catalysis cre1078 and reaction (re1078) [Calzone 2008, PMID 18319725]
Downstream: E2F3 activates (+) PCNA by transcription regulation. Generated from Curie catalysis cre1079 and reaction (re1079) [Kel AE 2001, PMID 11491305] [Calzone 2008, PMID 18319725]
Downstream: E2F3 inhibits (-) MYBL2 by transcription regulation. Generated from Curie catalysis cre1073 and reaction (re1073) [Calzone 2008, PMID 18319725]
Downstream: E2F3 activates (+) GMNN by transcription regulation. Generated from Curie catalysis cre1067 and reaction (re1067) [Calzone 2008, PMID 18319725]
Downstream: E2F3 activates (+) MYCN by transcription regulation. Generated from Curie catalysis cre1075 and reaction (re1075) [Calzone 2008, PMID 18319725]
Downstream: E2F3 activates (+) CCNA2 by transcription regulation. Generated from Curie catalysis cre1049 and reaction () [Calzone 2008, PMID 18319725]
Downstream: E2F3 activates (+) MYBL2 by transcription regulation. Generated from Curie catalysis cre1072 and reaction (re1072) [Calzone 2008, PMID 18319725]
Downstream: E2F3 activates (+) MELK by transcription regulation. Generated from Curie catalysis cre1071 and reaction (re1071) [Calzone 2008, PMID 18319725]
Downstream: E2F3 activates (+) EED by transcription regulation. Generated from Curie catalysis cre1064 and reaction () [Bracken 2003, PMID 14532106] [Calzone 2008, PMID 18319725]
Downstream: E2F3 activates (+) CDKN1A by transcription regulation. Generated from Curie catalysis cre1059 and reaction () [Calzone 2008, PMID 18319725]
Downstream: E2F3 activates (+) E2F1 by transcription regulation. Generated from Curie catalysis cre1063 and reaction () [Calzone 2008, PMID 18319725]
Downstream: E2F3 inhibits (-) CDC25A by transcription regulation. Generated from Curie catalysis cre1058 and reaction () [Calzone 2008, PMID 18319725]
Downstream: E2F3 activates (+) MCM7 by transcription regulation. Generated from Curie catalysis cre1070 and reaction (re1070) [Calzone 2008, PMID 18319725]
Downstream: E2F3 activates (+) EZH2 by transcription regulation. Generated from Curie catalysis cre1065 and reaction (re1065) [Bracken 2003, PMID 14532106] [Calzone 2008, PMID 18319725]
Downstream: E2F3 activates (+) CyclinE* by transcription regulation. Generated from Curie catalysis cre1053 and reaction () [Calzone 2008, PMID 18319725]
Downstream: E2F3 activates (+) MIR20A by transcription regulation [Sylvestre 2007, PMID 17135249]
Downstream: E2F3 activates (+) MIR17HG by transcription regulation [Sylvestre 2007, PMID 17135249]
Interacts with: MYBL2 (IP) [PMID 17159899]; SPIB [PMID 12748276]; RB1 [PMID 10779361, 17488475]; BCL6 (Y2H) [PMID 17145710]